IPCEF1: pathway-derived functional interactions
Reactome functional interaction network. Organism: Homo sapiens.

IPCEF1 acts on [activation] ARF6.
IPCEF1 is acted on by [activation] EGF, EGFR.
IPCEF1 is functionally linked, without direction, to [same complex, shared input] CYTH2.